F11R (Homo sapiens): relations recorded in PhosphoSitePlus

F11R has its phosphorylation controlled by PRKCA [PMID 11027562, 18088087, 18669648, 19413330, 19651622, 19664994 and 28 more]; SRC [PMID 17360941, 18083107, 18180459, 18669648, 18707149, 19534553 and 19 more].